Caption: NF-κB/NO signaling mechanism in response to dietary high fat and VE. The red arrows indicate the effects of high fat; the green arrows indicate the effects of VE.
Paper: High-Fat-Diet-Induced Oxidative Stress in Giant Freshwater Prawn (Macrobrachium rosenbergii) via NF-κB/NO Signal Pathway and the Amelioration of Vitamin E. Cunxin Sun, et al. Antioxidants (Basel). 2022 Feb;11(2):228. PMC8868509, F11
Pathway figure: High-Fat-Diet-Induced Oxidative Stress in Giant Freshwater Prawn (Macrobrachium rosenbergii) via NFKB/NO Signal Pathway and the Amelioration of Vitamin E
